[beta-D-ManNAc-(1->3)-beta-D-ManNAc-(1->4)]nbeta-D-ManNAc-(1->3)-beta-D-ManNAc-(1->4)-beta-D-ManNAc-(1->4)-alpha-D-GlcNAc-PP-Und (cpd47460) in ModelSEED biochemistry

formula C104H171N6O37P2R, charge -2; SMILES *C.CC(=O)N[C@@H]1[C@H](O[C@H]2[C@H](O)[C@@H](NC(C)=O)[C@@H](OP(=O)([O-])OP(=O)([O-])OC/C=C(/C)CC/C=C(/C)CC/C=C(/C)CC/C=C(/C)CC/C=C(/C)CC/C=C(/C)CC/C=C(/C)CC/C=C(/C)CC/C=C(\C)CC/C=C(\C)CCC=C(C)C)O[C@@H]2CO)O[C@H](CO)[C@@H](O[C@@H]2O[C@H](CO)[C@@H](O)[C@H](O[C@@H]3O[C@H](CO)[C@@H](O[C@@H]4O[C@H](CO)[C@@H](O)[C@H](O[C@@H]5O[C@H](CO)[C@@H](O)[C@H](O)[C@@H]5NC(C)=O)[C@@H]4NC(C)=O)[C@H](O)[C@@H]3NC(C)=O)[C@@H]2NC(C)=O)[C@@H]1O

Synonyms: [N-acetyl-beta-D-mannosaminyl-(1->3)-N-acetyl-beta-D-mannosaminyl-(1->4)]n-N-acetyl-beta-D-mannosaminyl-(1->3)-N-acetyl-beta-D-mannosaminyl-(1->4)-N-acetyl-beta-D-mannosaminyl-(1->4)-N-acetyl-alpha-D-glucosaminyl-diphospho-ditrans,octacis-undecaprenol

MetaCyc CPD-24021

Formed in:
- 2 UDP-N-acetyl-D-mannosamine + beta-D-ManNAc-(1->3)-beta-D-ManNAc-(1->4)-beta-D-ManNAc-(1->4)-alpha-D-GlcNAc-PP-Und <=> 2 UDP + 2 H+ + [beta-D-ManNAc-(1->3)-beta-D-ManNAc-(1->4)]nbeta-D-ManNAc-(1->3)-beta-D-ManNAc-(1->4)-beta-D-ManNAc-(1->4)-alpha-D-GlcNAc-PP-Und (rxn58511)
- [beta-D-ManNAc-(1->3)-beta-D-ManNAc-(1->4)]nbeta-D-ManNAc-(1->3)-beta-D-ManNAc-(1->4)-beta-D-ManNAc-(1->4)-alpha-D-GlcNAc-PP-Und [inside] <=> [beta-D-ManNAc-(1->3)-beta-D-ManNAc-(1->4)]nbeta-D-ManNAc-(1->3)-beta-D-ManNAc-(1->4)-beta-D-ManNAc-(1->4)-alpha-D-GlcNAc-PP-Und [outside] (rxn59268)